dis2
Schizosaccharomyces pombe, Gene Ontology annotations (PomBase)

Regulator gene: SPBC776.02c, type 1 serine/threonine-protein phosphatase catalytic subunit Dis2

Targets (7):
- chk1 (SPCC1259.13), protein kinase Chk1: target of protein serine/threonine phosphatase activity, direct assay, PMID 14765108
- dis2 (SPBC776.02c), type 1 serine/threonine-protein phosphatase catalytic subunit Dis2: target of protein serine/threonine phosphatase activity, experiment, PMID 25487150
- par1 (SPCC188.02), serine/threonine protein phosphatase PP2A regulatory subunit B-56 Par1: target of protein serine/threonine phosphatase activity, mutant phenotype, PMID 25487150
- bub1 (SPCC1322.12c), protein kinase Bub1: target of protein serine/threonine phosphatase activity, experiment, during or as part of deactivation of mitotic spindle assembly checkpoint, PMID 27618268
- spt5 (SPAC23C4.19), DSIF transcription elongation factor complex subunit Spt5: target of protein serine/threonine phosphatase activity, direct assay, during or as part of positive regulation of termination of RNA polymerase II transcription, PMID 29899453; target of protein serine/threonine phosphatase activity, experiment, PMID 30282034
- pxl1 (SPBC4F6.12), paxillin-like protein Pxl1: target of protein serine/threonine phosphatase activity, experiment, during or as part of positive regulation of exit from mitosis, PMID 34133210
- rpb1 (SPBC28F2.12), DNA-directed RNA polymerase II subunit Rpb1: target of RNA polymerase II CTD heptapeptide repeat T4 phosphatase activity, experiment, during or as part of positive regulation of termination of RNA polymerase II transcription, PMID 30282034
